# (2,2,3-trimethyl-5-oxocyclopent-3-enyl)acetyl-CoA 1,5-monooxygenase
EC 1.14.13.160
Class: Oxidoreductases > Acting on paired donors, with incorporation or reduction of molecular oxygen > With NADH or NADPH as one donor, and incorporation of one atom of oxygen into the other donor
Systematic name: [(1R)-2,2,3-trimethyl-5-oxocyclopent-3-enyl]acetyl-CoA,NADPH:oxygen oxidoreductase (1,5-lactonizing)
Also called: 2-oxo-Delta3-4,5,5-trimethylcyclopentenylacetyl-CoA monooxygenase; 2-oxo-Delta3-4,5,5-trimethylcyclopentenylacetyl-CoA 1,2-monooxygenase; OTEMO

## Reaction
* [(1R)-2,2,3-trimethyl-5-oxocyclopent-3-enyl]acetyl-CoA + O2 + NADPH + H+ = [(2R)-3,3,4-trimethyl-6-oxo-3,6-dihydro-1H-pyran-2-yl]acetyl-CoA + NADP+ + H2O

## Reactions in KEGG
* [(1R)-2,2,3-Trimethyl-5-oxocyclopent-3-enyl]acetyl-CoA + Oxygen + NADPH + H+ <=> [(2R)-3,3,4-Trimethyl-6-oxo-3,6-dihydro-1H-pyran-2-yl]acetyl-CoA + NADP+ + H2O (R10044)

## Substrates
* [(1R)-2,2,3-trimethyl-5-oxocyclopent-3-enyl]acetyl-CoA; O2; NADPH; H+

## Products
* [(2R)-3,3,4-trimethyl-6-oxo-3,6-dihydro-1H-pyran-2-yl]acetyl-CoA; NADP+; H2O

## Pathways
* Pinene, camphor and geraniol degradation (map00907)
* Microbial metabolism in diverse environments (map01120)

## Comment
* A FAD dependent enzyme isolated from Pseudomonas putida. Forms part of the catabolism pathway of camphor. It acts on the CoA ester in preference to the free acid.

## Orthologs
* (2,2,3-trimethyl-5-oxocyclopent-3-enyl)acetyl-CoA 1,5-monooxygenase (otemo, K21730)

## History
* EC 1.14.13.160 created 2012

## References
* Ougham HJ et al. Camphor revisited: involvement of a unique monooxygenase in metabolism of 2-oxo-delta 3-4,5,5-trimethylcyclopentenylacetic acid by Pseudomonas putida. J Bacteriol 153:140-52 (1983) PMID:6848481
* Leisch H et al. Cloning, Baeyer-Villiger biooxidations, and structures of the camphor pathway 2-oxo-Delta(3)-4,5,5-trimethylcyclopentenylacetyl-coenzyme A monooxygenase of Pseudomonas putida ATCC 17453. Appl Environ Microbiol 78:2200-12 (2012) PMID:22267661
* Kadow M et al. Completing the series of BVMOs involved in camphor metabolism of Pseudomonas putida NCIMB 10007 by identification of the two missing genes, their functional expression in E. coli, and biochemical characterization. Appl Microbiol Biotechnol 96:419-29 (2012) PMID:22286514
